Glycan: (Gal)3 (GalNAc)1 (Glc)1 (GlcNAc)1 (LFuc)1 (Neu5Ac)1 (Cer)1
KEGG glycan G04482

Properties:
* Mass: 1492.4 (Cer)
* Composition: (Gal)3 (GalNAc)1 (Glc)1 (GlcNAc)1 (LFuc)1 (Neu5Ac)1 (Cer)1

Cross-references:
* CCSD
* GlyTouCan: G07136WT
* JCGGDB: JCGG-STR001814
